TBX21 (T-box 21)
Signalling relations curated in SPIKE. Organism: Homo sapiens.

Upstream: SP1 activates (+) TBX21 by transcription regulation [Yu 2007, PMID 17705132]
Downstream: TBX21 regulates (effect not stated) ONECUT2 by transcription regulation [Furuno 2008, PMID 18418398]